Curated chemical-gene interactions, Comparative Toxicogenomics Database
Organism: Rattus norvegicus

Interactions in context:
- [the compound co-treated with Norfloxacin] results in increased expression of IL1B mRNA (PMID 16824509)
- [the compound co-treated with Norfloxacin] results in increased expression of IL1B protein (PMID 16824509)

Compound: biphenylylacetic acid (MeSH C012776)
